# IGFBP5
Organism: Homo sapiens
Protein name: Insulin-like growth factor-binding protein 5

Receptors in cell-cell communication lists:
1. CAV1 (Caveolin-1): listed by ConnectomeDB2025; PMID 20345844
2. IGF1 (Insulin-like growth factor 1): listed by OmniPath ligrecextra; inhibition; PMID 10407151, 1147105, 15642270, 9497324, 11447105
3. IGF2 (Insulin-like growth factor 2): listed by OmniPath ligrecextra; inhibition; PMID 10407151, 33961781, 9497324, 16189514
4. IGFL3 (Insulin growth factor-like family member 3): listed by OmniPath ligrecextra; inhibition